The Plastid Outer Envelope Porin of 16 kDa (OEP16) Family (TC 1.B.30)

Transporter Classification Database family. Class 1: Channels/Pores; subclass 1.B: β-Barrel Porins. Superfamily: Outer Membrane Pore-forming Protein IV (OMPP-IV) Superfamily.

OEP16 is a pea chloroplast cation-selective, highly conductive outer membrane porin with a strong bias for amino acids and primary amines (Pohlmeyer et al., 1997; Samol et al., 2011). It is voltage-sensitive with highest open probability at 0 mV, decreasing exponentially with higher potentials (Bölter and Soll, 2001). It apparently functions as the translocation (import) pore for NADPH:protochlorophyllide oxidoreductase A (PORA) (Samol et al. 2011). Triosephosphates and uncharged sugars are not transported. It appears to be a homooligomer in the membrane. Dimers, trimers and hexamers have been suggested by different groups. It consists of 146 aas and has homologues of about the same size in other plants. A. thaliana has at least three OEP16 paralogues. An N-terminal 60 residue segment exhibits about 35% identity with a C-terminal region of a 251 residue protein from Methanococcus jannaschii (MJ1614; pirE64501). This region (residues 21-93 in OEP16 have been suggested to include two β-strands and one α-helix) that appears to form a channel in liposomes (Steinkamp et al., 2000).

OEP16 shows a large segment that is similar to mitochondrial translocase subunits, Tim 17, Tim 22 and Tim 23 (TC# 3.A.8) as well as the peroxysomal membrane protein 4 (PxMP4; TC# 1.B.69) and a subunit of eukaryotic NADH dehydrogenase complex (TC# 3.D.1). These proteins comprise the Tim17 superfamily (see the TC superfamily link.) OEP16 is predicted to contain both α- and β-structure. The N-terminal domain consists of up to four β-strands while the C-terminal region forms 4 transmembrane α-helices that presumably form the homooligomeric pores. OEP16-1 of A. thaliana is involved in PORA precursor import and by virtue of this activity, confers photoprotection onto etiolated seedlings during greening (Samol et al., 2011). The 3-d NMR structure of OEP16 has been determined (Zook et al. 2013). It consists of an N-termina β-sheet and four C-terminal transmembrane α-helices with TMSs 1 and 2 forming a structure similar to TMSs 3 and 4 (Zook et al. 2013).

The generalized transport reaction catalyzed by OEP16 is:

Cationic solutes and amino acids (cytoplasm) cationic solutes and amino acids (chloroplast)